Pathway: menaquinone biosynthesis
Organism: Burkholderia pseudomallei (strain 1710b)

Class: Quinol/quinone metabolism

Sub-pathway: menaquinol from 1,4-dihydroxy-2-naphthoate
Step 2 of 2: Ubiquinone/menaquinone biosynthesis C-methyltransferase UbiE, gene ubiE (BURPS1710b_0844), UniProt Q3JVZ6, EC 2.1.1.163, 2.1.1.201
  a 2-demethylmenaquinol + S-adenosyl-L-methionine = a menaquinol + S-adenosyl-L-homocysteine + H(+) [RHEA:42640]
  a 2-methoxy-6-(all-trans-polyprenyl)benzene-1,4-diol + S-adenosyl-L-methionine = a 5-methoxy-2-methyl-3-(all-trans-polyprenyl)benzene-1,4-diol + S-adenosyl-L-homocysteine + H(+) [RHEA:28286]
  Function: Methyltransferase required for the conversion of demethylmenaquinol (DMKH2) to menaquinol (MKH2) and the conversion of 2-polyprenyl-6-methoxy-1,4-benzoquinol (DDMQH2) to 2-polyprenyl-3-methyl-6-methoxy-1,4-benzoquinol (DMQH2).
  Evidence for the pathway: by sequence model
